Organism: Bacillus subtilis subsp. subtilis str. 168
Source: Abasy Atlas

Repressed targets (2):
- citA (BSU09440), citrate synthase: weak evidence
- yhdF (BSU09450), oxidoreductase: weak evidence

Regulon: citR regulon
Regulator gene: BSU09430, transcriptional regulator CitR (LysR family)
